TJAP1 (Homo sapiens): relations recorded in Comparative Toxicogenomics Database

TJAP1 is affected by Aflatoxin B2 alpha [PMID 30157460]; Arsenic [PMID 25304211, 33736254]; FR900359 [PMID 37730182]; N(alpha)-methyl-L-tryptophan [PMID 31054353]; aflatoxin B1 [PMID 27153756]; aristolochic acid A [PMID 33212167]; benzo[a]pyrene [PMID 27901495, 30157460]; benzo[e]pyrene [PMID 30157460]; cadmium dichloride [PMID 25851441]; caffeine [PMID 35688186]; doxorubicin [PMID 29803840]; ivermectin [PMID 32959892]; lead(0) [PMID 28903495]; methapyrilene [PMID 30157460]; perfluorooctanoic acid [PMID 26879310]; temozolomide [PMID 31758290]; valproic acid [PMID 25979313, 29154799].